# lipopolysaccharide core biosynthesis; heptosyl transferase IV; probably hexose transferase (Lipopolysaccharide 1,2-N-acetylglucosaminetransferase, waaU, UniProt P27242)

Organism: Escherichia coli K-12
EC: 2.4.1.56

## Function
Involved in transferase activity, transferring glycosyl groups. Adds the terminal N-acetyl-D-glucosamine group on the glucose(II) group of LPS.

## Reactions catalysed
galactosyl-(glucosyl)3-(heptosyl)3-Kdo2-lipid A-bisphosphate 	 + ADP-L-glycero-β-D-manno-heptose => Hydrogen Ion + Adenosine diphosphate +  lipid A-core